baicalin-beta-D-glucuronidase
Rhea reaction RHEA:28130

Enzyme classification: EC 3.2.1.167, baicalin-beta-D-glucuronidase
Equation: baicalin + H2O = baicalein + D-glucuronate + H(+)
Participants:
- baicalin [baicalin(1−)]: CHEBI:61283; formula C21H17O11, charge -1; SMILES O=C([O-])[C@H]1O[C@@H](Oc2cc3oc(-c4ccccc4)cc(=O)c3c(O)c2O)[C@H](O)[C@@H](O)[C@@H]1O
- H2O [water]: CHEBI:15377; formula H2O, charge 0; SMILES O
- baicalein [baicalein(1−)]: CHEBI:78324; formula C15H9O5, charge -1; SMILES O=c1cc(-c2ccccc2)oc2cc([O-])c(O)c(O)c12
- D-glucuronate [D-glucopyranuronate]: CHEBI:58720; formula C6H9O7, charge -1; SMILES O=C([O-])[C@H]1OC(O)[C@H](O)[C@@H](O)[C@@H]1O
- H(+) [hydron]: CHEBI:15378; formula H, charge 1; SMILES [H+]
Reaction SMILES (left to right): O=C1C=C(C2=CC=CC=C2)OC2=C1C(O)=C(O)C(O[C@@H]1O[C@H](C(=O)[O-])[C@@H](O)[C@H](O)[C@H]1O)=C2.[H]O[H]>>O=C1C=C(C2=CC=CC=C2)OC2=C1C(O)=C(O)C([O-])=C2.O=C([O-])[C@H]1OC(O)[C@H](O)[C@@H](O)[C@@H]1O.[H+]
Status: approved, chemically balanced.
Gene Ontology function: GO:0052748 baicalin beta-D-glucuronidase activity
Cross-references: MetaCyc RXN-11760; KEGG R09533
Comment: Published in: Morimoto S., Harioka T., Shoyama Y. Purification and characterization of flavone-specific beta-glucuronidase from callus cultures of Scutellaria baicalensis Georgi. Planta 195:535-540(1995). Zhang, C., Hang, Y., Chen, J., Liang, X. Purification and characterization of baicalin-β-D-glucuronidase hydrolyzing baicalin to baicalein from fresh roots of Scutellaria viscidula Bge. Proc. Biochem. 40:1911-1915(2005). DOI:10.1016/j.procbio.2004.07.003
Specific form of: a beta-D-glucuronoside + H2O = D-glucuronate + an alcohol (RHEA:17633)

Enzymes curated in Swiss-Prot (1 proteins, 1 organisms):
- Scutellaria baicalensis (Baical skullcap): SGUS, Baicalin-beta-D-glucuronidase (Q9LRC8; experimental; PMID:10858442, PMID:8593473)

Literature: PMID:8593473, PMID:10858442
